Organism: Cronobacter sakazakii (strain ATCC BAA-894) (Enterobacter sakazakii)

Sub-pathway: AMP from adenine
Step 1 of 1: Adenine phosphoribosyltransferase, gene apt (ESA_02801), UniProt A7MJV7, EC 2.4.2.7
  AMP + diphosphate = 5-phospho-alpha-D-ribose 1-diphosphate + adenine [RHEA:16609]
  Location: Cytoplasm
  Function: Catalyzes a salvage reaction resulting in the formation of AMP, that is energically less costly than de novo synthesis.
  Evidence for the pathway: by sequence model

Pathway: AMP biosynthesis via salvage pathway (purine metabolism) in Cronobacter sakazakii (strain ATCC BAA-894) (Enterobacter sakazakii).
